Dpf2 (MGI:MGI:109529)
Organism: Mus musculus
Type: Gene Ontology causal activity model

Other statements:
- Dpf2 (located in cytoplasm) [direct assay: PMID 9680388]
- Dpf2 (located in nucleus) [direct assay: PMID 9680388]
- Dpf2 (part of SWI/SNF superfamily-type complex (part of head)) [direct assay: PMID 24335282]
- Dpf2 (part of SWI/SNF superfamily-type complex (part of heart)) [direct assay: PMID 24335282]
- Dpf2 (part of SWI/SNF superfamily-type complex (part of trunk)) [direct assay: PMID 24335282]